NUDT4B (Homo sapiens): relations recorded in Comparative Toxicogenomics Database

NUDT4B is affected by valproic acid [PMID 29154799].